MNXR189210: 5-Deoxy-glucuranate isomerase

Reaction: DKH = 5-deoxy-D-glucuronate
Not balanced or not checked.
EC numbers: 5.3.1.-

The same reaction in each source database:
- ModelSEED rxn12146 (5-Deoxy-glucuranate isomerase; R08503): 5-Deoxy glucuronic acid = DKH
